Orotic Acid
Mus musculus, Comparative Toxicogenomics Database, MeSH D009963

Interactions in context:
- LEPR affects the abundance of Orotic Acid (PMID 20567778)

Effects on cell and tissue processes:
- [Dietary Fats affects regulation of pyrimidine nucleobase metabolic process] which results in increased abundance of Orotic Acid, in Colon, Epithelium (PMID 29346762)
